Reaction: Isoprimeverose + H2O = D-glucose + D-xylose
Not balanced or not checked.
Compounds:
- Isoprimeverose (MNXM1093235; biggM:iprimv)
- H2O (WATER; mnx:WATER), H2O, charge 0, SMILES [H]O[H]
- D-glucose (MNXM1364061; chebi:4167), C6H12O6, charge 0, SMILES OC[C@H]1OC(O)[C@H](O)[C@@H](O)[C@@H]1O
- D-xylose (MNXM169454; chebi:53455), C5H10O5, charge 0, SMILES OC1OC[C@@H](O)[C@H](O)[C@H]1O

The same reaction in each source database:
- BiGG: D-Glucose + D-Xylose = H2O H2O + Isoprimeverose

Names: ?-D-xyloside xylohydrolase

Source identifiers: BiGG XYHDL
MetaNetX MNXR163287
